Pathway figure: Hippo pathway
Paper: Genetic variation in the Hippo pathway and breast cancer risk in women of African ancestry. Shengfeng Wang, et al. Mol Carcinog. 2018 Oct;57(10):1311-1318. PMC6662580, F1
Candidate Homo sapiens genes, from OCR of the figure and alias matching: NF2, FRMD6, WWC1, PTPA, STK3, STK4, TAOK1, SAV1, RASSF6, RASSF1, CDH1, LATS1, LATS2, SCRIB, AJUBA, MOB1B, MOB1A, WBP2, PTPN14, BTRC, PPP1CA, TP53BP2, CSNK1A1, YWHAB, YWHAE, ANKHD1, ANKRD17, CTNNA1, PATJ, HIPK2, CRB3, AMOT

Caption: The Hippo pathway. Dark gray ovals indicate the key components of the Hippo pathway.
